Pathway figure: Calcium-sensing receptor in physiology and in calcitropic and non-calcitropic diseases
Paper: Calcium-sensing receptor in physiology and in calcitropic and non-calcitropic diseases. Fadil M. Hannan, et al. Nat Rev Endocrinol. 2018 Dec 1;15(1):33-51. PMC6535143, F2
Automatic matches of the figure's words to Homo sapiens gene names (unchecked): CLTB, CLTC, ADCY6, ADCY7, ADCY3, ADCY5, ADCY4, ADH1A, ADCY8, ADCY9, CLTA, PLCE1, PLCB2, PLCB3, PLCB4, PTH, CRX, GNA11, GNA15, GNAQ, ADH4, CASR, PLCB1, MAPK14, MAPK1, MAPK3, MAPK8, MAPK11, MAPK9, MAPK10, MAPK13, MAPK12, PAM, PRKCI, TFAP2A, AKT1S1, ADCY10, ADCY2, ADCY1, PRKCG, PRKCH, PRKCQ, PRKCZ, PLCD3, PLCD1, PLCG1, PLCG2, PLCD4, PLCZ1, PRKCA, PRKCB, PRKCD, PRKCE, GNA14, PRKD3, TTN

Caption: The CaSR is functionally active as a constitutive homodimer, and may also form heterodimers with other family C GPCRs such as the metabotropic glutamate receptors and gamma-amino butryric acid (GABA) type B receptors in growth plate chondrocytes and the central nervous system–. The CaSR ECD binds calcium (Ca2+) at multiple sites within the lobes of the venus flytrap (VFT) and cysteine-rich domain (CRD). The CaSR also binds amino acids within the VFT cleft. Synthetic positive allosteric modulators (PAMs) and negative allosteric modulators (NAMs) bind to the CaSR transmembrane domain (TMD). The binding of Ca2+ leads to Gq/11-dependent activation of phospholipase C (PLC) and the production of diacylglycerol (DAG) and inositol 1,4,5-trisphosphate (IP3) from membrane bound phosphatidylinositol 4,5-bisphosphate (PIP2). The increase in intracellular IP3 levels facilitates the release of Ca2+ from intracellular stores such as the endoplasmic reticulum (ER). DAG activates protein kinase C (PKC) and the mitogen-activated protein kinase (MAPK) pathway. The CaSR also activates the Gi/o protein, which leads to inhibition of adenylate cyclase (AC)-mediated production of cAMP. These signalling events cause a decrease in parathyroid hormone (PTH) secretion and reduction in renal tubular Ca2+ reabsorption. CaSR cell-surface expression is regulated by agonist-driven insertional signalling (ADIS), which mediates anterograde receptor trafficking; and also by an endocytic complex comprising clathrin, β-arrestin and the heterotetrameric adaptor-related protein complex 2 (AP2) complex, which mediates retrograde receptor trafficking. Loss- and gain-of function mutations of the CaSR lead to FHH1 and ADH1, respectively; loss- and gain-of function mutations of the Gα11 subunit are associated with FHH2 and ADH2, respectively; and loss-of-function mutations of the AP2σ subunit are associated with FHH3.
